# alpha-1,4-N-acetylglucosaminyltransferase EXTL1
KEGG ortholog K02368
Symbol: EXTL1
EC: 2.4.1.224

Reactions catalysed
- UDP-N-acetyl-D-glucosamine + G00163 <=> UDP + G00164 (R05936)

Pathways
- Glycosaminoglycan biosynthesis - heparan sulfate / heparin (map00534)
- Metabolic pathways (map01100)

Modules
- Glycosaminoglycan biosynthesis, heparan sulfate backbone (M00059)

Functional classification
- KEGG Orthology (KO) > Brite Hierarchies > Protein families: metabolism > Glycosyltransferases
- Enzymes > 2. Transferases > 2.4  Glycosyltransferases > 2.4.1  Hexosyltransferases > 2.4.1.224  glucuronosyl-N-acetylglucosaminyl-proteoglycan 4-alpha-N-acetylglucosaminyltransferase
- Glycosyltransferases > Glycan extension > O-Glycan
- Glycosyltransferase reactions [br08203.html] > N-Acetylglucosaminyltransferase reactions

Genes in model organisms
- Homo sapiens (human): EXTL1
- Mus musculus (house mouse): Extl1
- Rattus norvegicus (rat): Extl1

Cross-references
- GO: 0050508
- CAZy: GT47 GT64

References
- Kim BT et al. Human tumor suppressor EXT gene family members EXTL1 and EXTL3 encode alpha 1,4- N-acetylglucosaminyltransferases that likely are involved in heparan sulfate/ heparin biosynthesis. Proc Natl Acad Sci U S A 98:7176-81 (2001) doi:10.1073/pnas.131188498
